A KEGG ortholog group

## Functional classification
- KEGG Orthology (KO) > Not Included in Pathway or Brite > Unclassified: metabolism > Enzymes with EC numbers
- Enzymes > 3. Hydrolases > 3.1  Acting on ester bonds > 3.1.2  Thioester hydrolases > 3.1.2.33  this ortholog

The ortholog described above: betainyl-CoA thioesterase
KEGG ortholog K27492
Symbol: cdhB
EC: 3.1.2.33

## Genes in model organisms
- Pseudomonas aeruginosa PAO1: cdhB

## Cross-references
- COG: COG0824

## References
- Bastard K et al. Revealing the hidden functional diversity of an enzyme family. Nat Chem Biol 10:42-9 (2014) doi:10.1038/nchembio.1387
